O-antigen degradation locus of Yersinia intermedia (PUL0290)
============================================================

Experimentally studied polysaccharide utilization locus (dbCAN-PUL).
Substrate: O-antigen
Direction: degradation
Organism: Yersinia intermedia
Genome: MWTO01000004.1, 48471-60952
Loci: B4916_03530-B4916_03600
Evidence: NMR, mass spectrometry, sugar utilization assay
PMID: 29524727
CAZyme families: GT4,GT4
Paper: Full structure and insight into the gene cluster of the O-specific polysaccharide of Yersinia intermedia H9-36/83 (O:17). 29524727, Carbohydr Res. 2018 May 2;460:51-56. doi: 10.1016/j.carres.2018.02.014. Epub 2018 Feb 28.

Lipopolysaccharide was isolated from bacteria Yersinia intermedia H9-36/83 (O:17) and degraded with mild acid to give an O-specific polysaccharide, which was isolated by GPC on Sephadex G-50 and studied by sugar analysis and 1D and 2D NMR spectroscopy. The polysaccharide was found to contain 3-deoxy-3-[(R)-3-hydroxybutanoylamino]-d-fucose (d-Fuc3NR3Hb) and the following structure of the heptasaccharide repeating unit was established: The structure established is consistent with the gene content of the O-antigen gene cluster. The O-polysaccharide structure and gene cluster of Y. intermedia are related to those of Hafnia alvei 1211 and Escherichia coli O:103.

Genes in order:

B4916_03530, 1-1101 (-)
B4916_03545, 2467-3483 (-)
B4916_03550, 3932-5065 (-): CAZyme, GT4
B4916_03555, 5069-6154 (-): CAZyme, GT4
B4916_03560, 6164-7153 (-)
B4916_03565, 7302-8000 (-)
B4916_03570, 7991-8194 (-)
B4916_03575, 8668-8985 (-)
B4916_03580, 9033-9194 (-): transporter, TC 4.D.1.1.3
B4916_03590, 10441-11547 (-)
B4916_03595, 11549-12085 (-)
B4916_03600, 12078-12482 (-)